Organism: Arabidopsis thaliana
Source: PlantGSEA

Genes (113):
- CES101 (lectin protein kinase family protein)
- AT5G35380 (kinase with adenine nucleotide alpha hydrolases-like domain-containing protein)
- CRK42 (cysteine-rich RLK (RECEPTOR-like protein kinase) 42)
- RR5 (response regulator 5)
- AT3G47020 (F-box and associated interaction domains-containing protein)
- NF-YB10 (nuclear factor Y, subunit B10)
- PHYA (phytochrome A)
- BBX17 (B-box type zinc finger protein with CCT domain-containing protein)
- AT1G77770 (forkhead box protein, putative (DUF1644))
- WRKY8 (WRKY DNA-binding protein 8)
- UGT85A3 (UDP-glucosyl transferase 85A3)
- BEE2 (BR enhanced expression 2)
- AT4G01460 (basic helix-loop-helix (bHLH) DNA-binding superfamily protein)
- LOV1 (NB-ARC domain-containing disease resistance protein)
- AT4G02760 (RNI-like superfamily protein)
- GRH1 (GRR1-like protein 1)
- COL3 (CONSTANS-like 3)
- AT5G08139 (RING/U-box superfamily protein)
- HFR1 (basic helix-loop-helix (bHLH) DNA-binding superfamily protein)
- FMA (basic helix-loop-helix (bHLH) DNA-binding superfamily protein)
- AT3G11110 (RING/U-box superfamily protein)
- AT1G72350 (MADS-box transcription factor family protein)
- AT5G48990 (Galactose oxidase/kelch repeat superfamily protein)
- STY1 (Lateral root primordium (LRP) protein-like protein)
- GAI (GRAS family transcription factor family protein)
- MYB60 (myb domain protein 60)
- AT1G23390 (Kelch repeat-containing F-box family protein)
- HB17 (homeobox-leucine zipper protein 17)
- SEP3 (K-box region and MADS-box transcription factor family protein)
- WAK5 (wall associated kinase 5)
- AT3G18773 (RING/U-box superfamily protein)
- HBI1 (basic helix-loop-helix (bHLH) DNA-binding superfamily protein)
- MYB63 (myb domain protein 63)
- DOT3 (Phototropic-responsive NPH3 family protein)
- CRK32 (cysteine-rich RLK (RECEPTOR-like protein kinase) 32)
- AT5G06490 (RING/U-box superfamily protein)
- AT2G44030 (Galactose oxidase/kelch repeat superfamily protein)
- AT1G51890 (Leucine-rich repeat protein kinase family protein)
- ANL2 (Homeobox-leucine zipper family protein / lipid-binding START domain-containing protein)
- AT5G53540 (P-loop containing nucleoside triphosphate hydrolases superfamily protein)
- AT5G61590 (Integrase-type DNA-binding superfamily protein)
- NGA2 (AP2/B3-like transcriptional factor family protein)
- AT3G49040 (F-box/FBD/LRR protein)
- AT3G49030 (FBD, F-box and Leucine Rich Repeat domains containing protein)
- AT4G01270 (RING/U-box superfamily protein)
- AT5G24240 (phosphatidylinositol 4-kinase gamma-like protein)
- SKIP3 (SKP1 interacting partner 3)
- AT3G28040 (Leucine-rich receptor-like protein kinase family protein)
- CIPK20 (CBL-interacting protein kinase 20)
- AT1G67800 (Copine (Calcium-dependent phospholipid-binding protein) family)
- BBX14 (B-box type zinc finger protein with CCT domain-containing protein)
- AT1G77200 (Integrase-type DNA-binding superfamily protein)
- FBS2 (F-box family protein)
- AT4G25400 (basic helix-loop-helix (bHLH) DNA-binding superfamily protein)
- MPK12 (mitogen-activated protein kinase 12)
- AT4G39110 (Malectin/receptor-like protein kinase family protein)
- TFIIIA (transcription factor IIIA)
- ARI9 (RING/U-box superfamily protein)
- AT4G13620 (Integrase-type DNA-binding superfamily protein)
- PRK4 (Leucine-rich repeat protein kinase family protein)
- CKI1 (casein kinase I)
- MYB29 (myb domain protein 29)
- PSY1R (Leucine-rich receptor-like protein kinase family protein)
- AT1G56720 (Protein kinase superfamily protein)
- AT3G19390 (Granulin repeat cysteine protease family protein)
- EIL3 (ETHYLENE-INSENSITIVE3-like 3)
- BBX15 (B-box type zinc finger protein with CCT domain-containing protein)
- GBF2 (G-box binding factor 2)
- AT5G22920 (CHY-type/CTCHY-type/RING-type Zinc finger protein)
- HOL1 (HARMLESS TO OZONE LAYER 1)
- EPR1 (Homeodomain-like superfamily protein)
- AT4G12150 (RING/U-box superfamily protein)
- HDG2 (homeodomain GLABROUS 2)
- HAT3 (homeobox-leucine zipper protein 3)
- MYB16 (myb domain protein 16)
- HAT1 (Homeobox-leucine zipper protein 4 (HB-4) / HD-ZIP protein)
- AT4G01930 (Cysteine/Histidine-rich C1 domain family protein)
- AT1G53550 (F-box family protein)
- DEAR3 (DREB and EAR motif protein 3)
- BZIP34 (Basic-leucine zipper (bZIP) transcription factor family protein)
- HAT14 (homeobox leucine zipper protein)
- ICE1 (basic helix-loop-helix (bHLH) DNA-binding superfamily protein)
- AT5G61350 (Protein kinase superfamily protein)
- SCR (GRAS family transcription factor)
- AT3G26920 (FBD / Leucine Rich Repeat domains containing protein)
- HB-2 (homeobox protein 2)
- AT2G34000 (RING/U-box superfamily protein)
- WRKY2 (WRKY DNA-binding protein 2)
- BZIP61 (Basic-leucine zipper (bZIP) transcription factor family protein)
- AT1G54820 (Protein kinase superfamily protein)
- FLS2 (flavonol synthase 2)
- WRKY6 (WRKY family transcription factor)
- AGL87 (AGAMOUS-like 87)
- OBP1 (OBF binding protein 1)
- SRF4 (STRUBBELIG-receptor family 4)
- RKL1 (receptor-like kinase 1)
- AT1G66320 (F-box/RNI-like superfamily protein)
- CRK8 (cysteine-rich RECEPTOR-like kinase)
- HSFA2 (heat shock transcription factor A2)
- PIL6 (phytochrome interacting factor 3-like 6)
- PERK14 (Protein kinase superfamily protein)
- ESE3 (Integrase-type DNA-binding superfamily protein)
- AT5G59260 (Concanavalin A-like lectin protein kinase family protein)
- UBC10 (ubiquitin-conjugating enzyme 10)
- AT4G36590 (MADS-box transcription factor family protein)
- SPL3 (squamosa promoter binding protein-like 3)
- AGL97 (AGAMOUS-like 97)
- AT1G66490 (F-box and associated interaction domains-containing protein)
- NAC066 (NAC domain protein 66)
- AT3G57800 (basic helix-loop-helix (bHLH) DNA-binding superfamily protein)
- MYC4 (Basic helix-loop-helix (bHLH) DNA-binding family protein)
- BAM1
- GATA19 (GATA transcription factor 19)

DBM-downregulated by 4hr responsive signal tranduction components (protein kinases, transcription factors, and 26S proteasome components (TableS2b PubmedID:18400103)

Gene list: EHLTING_BDM_4H_DN
Background Plants are exposed to attack from a large variety of herbivores. Feeding insects can induce substantial changes of the host plant transcriptome. Arabidopsis thaliana has been established as a relevant system for the discovery of genes associated with response to herbivory, including genes for specialized (i.e. secondary) metabolism as well as genes involved in plant-insect defence signalling.Results Using a 70-mer oligonulceotide microarray covering 26,090 gene-specific elements, we monitored changes of the Arabidopsis leaf transcriptome in response to feeding by diamond back moth (DBM; Plutella xylostella) larvae. Analysis of samples from a time course of one hour to 24 hours following onset of DBM feeding revealed almost three thousand (2,881) array elements (including 2,671 genes with AGI annotations) that were differentially expressed (>2-fold; p[t-test] < 0.05) of which 1,686 also changed more than twofold in expression between at least two time points of the time course with p(ANOVA) < 0.05. While the majority of these transcripts were up-regulated within 8 h upon onset of insect feeding relative to untreated controls, cluster analysis identified several distinct temporal patterns of transcriptome changes. Many of the DBM-induced genes fall into ontology groups annotated as stress response, secondary metabolism and signalling. Among DBM-induced genes associated with plant signal molecules or phytohormones, genes associated with octadecanoid signalling were clearly overrepresented. We identified a substantial number of differentially expressed genes associated with signal transduction in response to DBM feeding, and we compared there expression profiles with those of previously reported transcriptome responses induced by other insect herbivores, specifically Pieris rapae, Frankliniella occidentalis, Bemisia tabaci,Myzus persicae, and Brevicoryne brassicae. Conclusion Arabidopsis responds to feeding DBM larvae with a drastic reprogramming of the transcriptome, which has considerable overlap with the response induced by other insect herbivores. Based on a meta-analysis of microarray Data we identified groups of transcription factors that are either affected by NA forms of biotic or abiotic stress including DBM feeding or, alternatively, were responsive to DBM herbivory but not to most other forms of stress
Authors: Liming Lai and Xijin Ge
Collection: Literature
